Type: protein
Organism: Homo sapiens

Curated causal relations that act on it:
PRKACA (cAMP-dependent protein kinase catalytic subunit alpha) up-regulates [this protein] by phosphorylation at Ser87 (SNSSPRHsEAATAQR).
  Evidence (PMID 11903055; Homo sapiens): Protein kinase a enhances, whereas glycogen synthase kinase-3 beta inhibits, the activity of the exon 2-encoded transactivator domain of heterogeneous nuclear ribonucleoprotein d in a hierarchical fashion.

GSK3B (Glycogen synthase kinase-3 beta) down-regulates [this protein] by phosphorylation at Ser83 (DEGHSNSsPRHSEAA).
  Evidence (PMID 11903055; Homo sapiens): In kinase assays pka phosphorylated ser-87 of hnrnp d, whereas glycogen synthase kinase-3 beta (gsk-3 beta) phosphorylated ser-83, but only if ser-87 had been pre-phosphorylated by pka. Phosphorylation of ser-87 enhanced, whereas phosphorylation of ser-83 repressed, transactivation.

GSK3B (Glycogen synthase kinase-3 beta) down-regulates the activity of [this protein] by phosphorylation at Ser83 (DEGHSNSsPRHSEAA).
  Evidence (PMID 11903055; Homo sapiens, leukemia cell): In kinase assays pka phosphorylated ser-87 of hnrnp d, whereas glycogen synthase kinase-3 beta (gsk-3 beta) phosphorylated ser-83, but only if ser-87 had been pre-phosphorylated by pka. Phosphorylation of ser-87 enhanced, whereas phosphorylation of ser-83 repressed, transactivation.

Regulated entity: HNRNPD
Identifier: Q14103
Protein name: Heterogeneous nuclear ribonucleoprotein D0